References for The Aromatic Helical Polymer Nanochannel (ArHP-NC) Family (TC 1.D.127)
============================================================

Qi, S., C. Zhang, T. Yan, F. Yang, J. Zhang, S. Mao, and Z. Dong. (2020). Hybrid Helical Polymer Nanochannels Constructed by Combining Aromatic Amide and Pyridine-Oxadiazole Structural Sequences. Macromol Rapid Commun e2000099. [Epub: Ahead of Print]